MNXR192802: (2S)-2-methylbutanoyl-CoA:malonyl-[acyl-carrier protein] C-acyltransferase

Reaction: (4S)-4-Methyl-3-oxohexanoyl-[acyl-carrier-protein] (MNXM1133755) + CO2 (MNXM13) + CoA (MNXM727276) = (2S)-2-methylbutanoyl-CoA (MNXM1364163) + carboxyacetyl-[acyl-carrier protein] (MNXM731937)
Not balanced or not checked.
Compounds:
- (4S)-4-Methyl-3-oxohexanoyl-[acyl-carrier-protein] (MNXM1133755; keggC:C22370), C7H11O2S*, charge 0, SMILES [*]SC(=O)CC(=O)[C@@H](C)CC
- CO2 (MNXM13; chebi:16526), CO2, charge 0, SMILES O=C=O
- CoA (MNXM727276; chebi:57287), C21H32N7O16P3S, charge -4, SMILES CC(C)(COP(=O)([O-])OP(=O)([O-])OC[C@H]1O[C@@H](N2C=NC3=C2N=CN=C3N)[C@H](O)[C@@H]1OP(=O)([O-])[O-])[C@@H](O)C(=O)NCCC(=O)NCCS
- (2S)-2-methylbutanoyl-CoA (MNXM1364163; chebi:88166), C26H40N7O17P3S, charge -4, SMILES CC[C@H](C)C(=O)SCCNC(=O)CCNC(=O)[C@H](O)C(C)(C)COP(=O)([O-])OP(=O)([O-])OC[C@H]1O[C@@H](N2C=NC3=C2N=CN=C3N)[C@H](O)[C@@H]1OP(=O)([O-])[O-]
- carboxyacetyl-[acyl-carrier protein] (MNXM731937; chebi:17330), C3H3O3S*, charge 0, SMILES [*]SC(=O)CC(=O)O
EC numbers: 2.3.1.300 (branched-chain beta-ketoacyl-[acyl-carrier-protein] synthase)

The same reaction in each source database:
- KEGG R12734 ((2S)-2-methylbutanoyl-CoA:malonyl-[acyl-carrier protein] C-acyltransferase): (S)-2-Methylbutanoyl-CoA + Malonyl-[acyl-carrier protein] <=> (4S)-4-Methyl-3-oxohexanoyl-[acyl-carrier-protein] + CoA + CO2
